NSUN4 (NOP2/Sun domain family, member 4)
Signalling relations curated in SPIKE. Organism: Homo sapiens.

Interacts with: EWSR1 (IP) [PMID 16189514, 16713569]; MAGEA11 (IP) [PMID 16189514]